The CD47-SIRPA Pathway in Cancer Immune Evasion and Potential Therapeutic Implications
The CD47-SIRPα Pathway in Cancer Immune Evasion and Potential Therapeutic Implications. Mark P. Chao, et al. Curr Opin Immunol. ;24(2):225-232. PMC3319521, Figure 2

Anti-CD47 antibody may be utilized in several combination strategies to more effectively target tumor cells. First, anti-CD47 antibody may be combined with a second antibody against a tumor-specific antigen either separately or in a bi-specific format to recruit multiple cytotoxic mechanisms: macrophage-mediated phagocytosis, NK cell mediated-ADCC, and/or CDC. Second, anti-CD47 antibody may be combined with agents that augment macrophage effector cell number and function, including M-CSF or GM-CSF, to increase effector cells at tumor sites to enable phagocytic elimination. Third, chemotherapy and/or radiation may be combined with anti-CD47 antibody to induce pro-phagocytic signals (calreticulin) on tumor cells to augment anti-CD47 antibody potency. Fourth, given the ability of anti-CD47 antibody to inhibit tumor metastasis through phagocytosis by vascular-lining macrophages or direct inhibition of chemotaxis, this therapy can be administered systemically and/or infused locally at the time of surgical excision of the tumor mass to prevent metastatic spread.

Text mining of the figure suggests these Homo sapiens genes: CALR, CSF2, CSF1, SIRPA
